1-palmitoyl-2-arachidonyl-3-phosphorylcholine
Equus caballus, Comparative Toxicogenomics Database, MeSH C468114

Interactions in context:
- MB protein modified form results in increased oxidation of 1-palmitoyl-2-arachidonyl-3-phosphorylcholine (PMID 2498331)
